Reaction: S-Adenosyl-L-methionine + Aklanonic acid <-> H+ + S-Adenosyl-L-homocysteine + Aklanonic acid methyl ester (SABIO-RK)
Pathways: Biosynthesis of secondary metabolites; Biosynthesis of type II polyketide products; Metabolic pathways
KEGG Reaction: R06680